Non-genomic ERA pathway
Breaking the cycle: An insight into the role of ERα in eukaryotic cell cycles. Sonia Javan Moghadam, et al. J Carcinog. 2011;10:25. PMC3243079, Figure 2

Non-genomic ERα pathway. Upon stimulation by growth factors, ERα is able to initiate cytoplasmic signaling cascades, such as the MAPK and PI3K pathways. ERα is phosphorylated in the non-genomic pathway by a tyrosine kinase receptor (TKR) in a ligand-independent manner and can promote unregulated gene transcription

Text mining of the figure suggests these Homo sapiens genes: SRC, FOS, JUN
